Inositol phosphorylceramide, ceramide-2 (26C), yeast-specific (cpd15246) in ModelSEED biochemistry

formula C50H99NO12P, charge -1, mass 936.0

BiGG ipc226_SC

Formed in:
- 0.01 1-Phosphatidyl-myo-inositol + Ceramide-2 Phytosphingosine:n-C26:0) <=> 0.01 1,2-Diacylglycerol, yeast-specific + 0.01 Inositol phosphorylceramide, ceramide-2 (26C), yeast-specific (rxn09596)
Consumed in:
- GDP-mannose + 0.01 Inositol phosphorylceramide, ceramide-2 (26C), yeast-specific <=> GDP + H+ + 0.01 mannose-inositol phosphorylceramide, ceramide-2 (26C), yeast-specific (rxn09584)
- H2O + 0.01 Inositol phosphorylceramide, ceramide-2 (26C), yeast-specific <=> H+ + Inositol 1-phosphate + Ceramide-2 Phytosphingosine:n-C26:0) (rxn13329)